Regulon: RhaR regulon
Species: Bacteroides uniformis ATCC 8492
Database: RegPrecise 3
Biological process: Rhamnose utilization
Effector: Rhamnose
Regulator family: AraC
Regulator locus tag: BACUNI_00415
Regulog: RhaR - Bacteroidaceae
Regulator type: Transcription factor
Regulation mode: activator
Size: 5 genes in 1 operons
Method: comparative genomics reconstruction; positions are relative to the first gene's start codon

Regulated operons:
Operon rhaB-rhaA-rhaT-rhaD-rhaO
  Site: TCAAATC-(14)-TCAAAAA at -95 (score 7.5)
  rhaB (BACUNI_00421): Rhamnulokinase (EC 2.7.1.5)
  rhaA (BACUNI_00420): L-rhamnose isomerase (EC 5.3.1.14)
  rhaT (BACUNI_00419): L-rhamnose-proton symporter
  rhaD (BACUNI_00418): Rhamnulose-1-phosphate aldolase (EC 4.1.2.19)
  rhaO (BACUNI_00417): Lactaldehyde reductase (EC 1.1.1.77)
